zdhhc16a, zinc finger, DHHC-type containing 16a (Danio rerio)
============================================================

Lipid-related gene in the LIPID MAPS Proteome Database (LMP011700). Gene ID 394017. UniProt Q7SXG0.

Synonyms: zdhhc16; zgc:66369
Catalytic Activity: Palmitoyl-CoA + [protein]-L-cysteine = [protein]-S-palmitoyl-L-cysteine + CoA.
Similarity: Belongs to the DHHC palmitoyltransferase family.
Similarity: Contains 1 DHHC-type zinc finger.
Similarity: Contains DHHC-type zinc finger.
GO function: protein-cysteine S-palmitoyltransferase activity (IEA); zinc ion binding (IEA)
GO component: integral component of membrane (IEA)
Domains: Zinc finger, DHHC-type, palmitoyltransferase